Alprostadil
Oryctolagus cuniculus, Comparative Toxicogenomics Database, MeSH D000527

Effects on cell and tissue processes:
- Alprostadil inhibits the reaction [1-Methyl-3-isobutylxanthine results in increased lipid catabolic process], in Adipocytes (PMID 7910434)
